IGLV1-40: pathway-derived functional interactions
Reactome functional interaction network. Organism: Homo sapiens.

- IGLV1-40 acts on [catalysis, same complex, shared input] VAV2, VAV3.
- IGLV1-40 acts on [catalysis] C2, C4A, C4B, GAB2, GRAP2, ITK, LAT, LAT2, LCP2, PRKCQ, RAC1, SHC1, TEC.
- IGLV1-40 acts on and is acted on by [activation, catalysis, same complex, shared input] C1QA, C1QB, C1QC.
- IGLV1-40 acts on and is acted on by [catalysis, same complex, shared input] BLNK, BTK, CD247, CD3G, CD79A, CD79B, FCGR1A, FCGR2A, FCGR3A, GRB2, IGHD, IGHG1, IGHG2, IGHG3, IGHG4, IGHM, IGHV, IGHV1-2, IGHV1-46, IGHV1-69, IGHV2-5, IGHV2-70, IGHV3-11, IGHV3-13, IGHV3-23, IGHV3-30, IGHV3-33, IGHV3-48, IGHV3-53, IGHV3-7, IGHV3-9, IGHV4-34, IGHV4-39, IGHV4-59, IGHV7-81, IGLC1, IGLC2, IGLC3, IGLC6, IGLC7, NCK1, PLCG1, PLCG2, SH3KBP1, SOS1, VAV1.
- IGLV1-40 acts on and is acted on by [catalysis, shared input] IGKC, IGKV1-12, IGKV1-16, IGKV1-17, IGKV1-33, IGKV1-39, IGKV1-5, IGKV1D-12, IGKV1D-16, IGKV2-29, IGKV2-30, IGKV2D-28, IGKV2D-30, IGKV2D-40, IGKV3-11, IGKV3-15, IGKV3-20, IGKV3D-20, IGKV4-1, IGKV5-2, IGLV, IGLV1-44, IGLV1-47, IGLV1-51, IGLV2-11, IGLV2-14, IGLV2-23, IGLV2-8, IGLV3-1, IGLV3-19, IGLV3-21, IGLV3-25, IGLV3-27, IGLV6-57, IGLV7-43, V1-11, V1-13, V1-16, V1-20, V1-3, V1-5, V1-7, V1-9, V2-11, V2-15, V2-17, V2-19, V2-8, V3-2, V3-3, V3-4, V4-1, V4-2, V4-6, V5-1, V5-4, V5-6.
- IGLV1-40 inhibits (-) and is acted on by [catalysis, inhibition, same complex] LYN.
- IGLV1-40 inhibits (-) and is acted on by [catalysis, inhibition] BLK, FYN.
- IGLV1-40 is acted on by [activation] CRP.
- IGLV1-40 is acted on by [catalysis, inhibition, same complex, shared input] SYK.
- IGLV1-40 is acted on by [catalysis] FGR, HCK, SRC, YES1.
- IGLV1-40 is functionally linked, without direction, to [same complex, same reaction, shared input] CD22, PTPN6.
- IGLV1-40 is functionally linked, without direction, to [same complex, shared input] CRK, DOCK1, ELMO1, ELMO2, FCAMR, FCER1A, FCER1G, FCGR2B, MS4A2, PIK3CA, PIK3CB, PIK3R1, PIK3R2, SERPING1.
- IGLV1-40 is functionally linked, without direction, to [same complex] AMBP, C1R, C1S, IGHA1, IGHA2, IGHE, JCHAIN.
- IGLV1-40 is functionally linked, without direction, to [shared input] ACTR2, ACTR3, ARPC1A, ARPC1B, ARPC2, ARPC3, ARPC4, ARPC5, MYH2, MYO1C.